Ortholog: natural cytotoxicity triggering receptor 2
KEGG ortholog K06742
Symbol: NCR2, CD336

Pathways:
  Natural killer cell mediated cytotoxicity (map04650)

Functional classification:
  KEGG Orthology (KO) > Brite Hierarchies > Protein families: signaling and cellular processes > CD molecules
  CD molecules > Proteins

Genes in model organisms:
  Homo sapiens (human): NCR2

References:
  Cantoni C et al. NKp44, a triggering receptor involved in tumor cell lysis by activated human natural killer cells, is a novel member of the immunoglobulin superfamily. J Exp Med 189:787-96 (1999) doi:10.1084/jem.189.5.787
